GDP-mannose biosynthesis (MetaCyc pathway; reactions matched in BKMS-react)

- phosphoglucosamine mutase (EC 5.4.2.10) [Escherichia coli K-12 glmM; Bacillus subtilis subsp. subtilis str. 168 glmM]; phosphoglucomutase (alpha-D-glucose-1,6-bisphosphate-dependent) (EC 5.4.2.2) [Homo sapiens PGM1, PGM2; Mus musculus Pgm1, Pgm2; Saccharomyces cerevisiae S288C PGM1, PGM2; Escherichia coli K-12 pgm; Arabidopsis thaliana At1g23190, At1g70730, PGMP; Bacillus subtilis subsp. subtilis str. 168 pgcA]; phosphomannomutase (EC 5.4.2.8) [Homo sapiens PMM1, PMM2; Mus musculus Pmm1, Pmm2; Saccharomyces cerevisiae S288C SEC53; Escherichia coli K-12 manB; Arabidopsis thaliana PMM]: alpha-D-mannose 1-phosphate = D-mannose 6-phosphate
   note: intermediate (see [CPD:C03693]); natural substrates
   ids: KEGG R01818; MetaCyc PHOSMANMUT-RXN; SABIO-RK 69; BRENDA BR24,BS1189
- mannose-1-phosphate guanylyltransferase (EC 2.7.7.13) [Homo sapiens GMPPB; Mus musculus Gmppb; Saccharomyces cerevisiae S288C PSA1; Escherichia coli K-12 manC; Arabidopsis thaliana CYT1, At3g55590, At4g30570]; glucose-1-phosphate thymidylyltransferase (EC 2.7.7.24) [Escherichia coli K-12 rfbA, rffH; Bacillus subtilis subsp. subtilis str. 168 rmlA]; nucleoside-triphosphate-aldose-1-phosphate nucleotidyltransferase (EC 2.7.7.28); fucose-1-phosphate guanylyltransferase (EC 2.7.7.30) [Homo sapiens FPGT; Mus musculus Fpgt; Arabidopsis thaliana FKGP]; glucose-1-phosphate guanylyltransferase (EC 2.7.7.34); D-glycero-alpha-D-manno-heptose 1-phosphate guanylyltransferase (EC 2.7.7.71): GTP + alpha-D-mannose 1-phosphate = diphosphate + GDP-mannose
   note: natural substrates
   ids: KEGG R00885; MetaCyc 2.7.7.13-RXN; SABIO-RK 15252,587,8539; BRENDA BR47862,BS358533
- glucose-6-phosphate isomerase (EC 5.3.1.9) [Homo sapiens GPI; Mus musculus Gpi; Saccharomyces cerevisiae S288C PGI1; Escherichia coli K-12 pgi; Arabidopsis thaliana PGI1, PGIC; Bacillus subtilis subsp. subtilis str. 168 pgi]: alpha-D-glucose 6-phosphate = beta-D-fructofuranose 6-phosphate
   note: reversible; natural substrates
   ids: KEGG R02740; MetaCyc PGLUCISOM-RXN; BRENDA BR240
- mannose-6-phosphate isomerase (EC 5.3.1.8) [Homo sapiens MPI; Mus musculus Mpi; Saccharomyces cerevisiae S288C PMI40; Escherichia coli K-12 manA; Arabidopsis thaliana PMI1, PMI2; Bacillus subtilis subsp. subtilis str. 168 manA, gmuF, yvyI]; glucose-6-phosphate isomerase (EC 5.3.1.9) [Homo sapiens GPI; Mus musculus Gpi; Saccharomyces cerevisiae S288C PGI1; Escherichia coli K-12 pgi; Arabidopsis thaliana PGI1, PGIC; Bacillus subtilis subsp. subtilis str. 168 pgi]: D-Mannose 6-phosphate = D-fructose 6-phosphate
   note: natural substrates
   ids: KEGG R00772,R01819; MetaCyc MANNPISOM-RXN; SABIO-RK 1124; BRENDA BR239
Gene names in square brackets are Swiss-Prot proteins with that EC number.